EC 4.1.2.13: fructose-bisphosphate aldolase (BRENDA) (part 3 of 9)
Reaction: D-fructose 1,6-bisphosphate = glycerone phosphate + D-glyceraldehyde 3-phosphate

Dalby, A.R.; Tolan, D.R.; Littlechild, J.A. The structure of human liver fructose-1,6-bisphosphate aldolase (2001), Acta Crystallogr. Sect. D, 57, 1526-1533.
Organisms: Homo sapiens
Natural substrates and products: D-fructose 1,6-bisphosphate -> glycerone phosphate + D-glyceraldehyde 3-phosphate
Source tissue: liver
Subunits: tetramer (crystallographic data)

Sauve, V.; Sygusch, J. Crystallization and preliminary X-ray analysis of native and selenomethionine fructose-1,6-bisphosphate aldolase from Thermus aquaticus (2001), Acta Crystallogr. Sect. D, 57, 310-313.
Organisms: Thermus aquaticus
Metals and ions: Co2+ (better cosubstrate than Zn2+)
Crystal structure: hanging and sitting drop vapor diffusion method

Hall, D.R.; Kemp, L.E.; Leonard, G.A.; Marshall, K.; Berry, A.; Hunter, W.N. The organization of divalent cations in the active site of cadmium Escherichia coli fructose-1,6-bisphosphate aldolase (2003), Acta Crystallogr. Sect. D, 59, 611-614.
Organisms: Escherichia coli
Crystal structure: with Cd2+ in place of Zn2+

MacDonald, J.A.; Storey, K.B. Purification and characterization of fructose bisphosphate aldolase from the ground squirrel, Spermophilus lateralis: enzyme role in mammalian hibernation (2002), Arch. Biochem. Biophys., 408, 279-285.
Organisms: Callospermophilus lateralis, Oryctolagus cuniculus
Protein: golden-mantled ground squirrel [Callospermophilus lateralis]; rabbit [Oryctolagus cuniculus]
Natural substrates and products: D-fructose 1,6-bisphosphate <=> glycerone phosphate + D-glyceraldehyde 3-phosphate [Oryctolagus cuniculus, Callospermophilus lateralis]
Inhibitors (-): (NH4)2SO4 (50% inhibition at 2.1 mM at 37°C, 50% inhibition at 1.9 mM at 5°C) [Callospermophilus lateralis]; (NH4)2SO4 (50% inhibition at 6.2 mM at 37°C, 50% inhibition at 5.27 mM at 5°C) [Oryctolagus cuniculus]; ADP (50% inhibition at 1.6 mM at 37°C, 50% inhibition at 1.7 mM at 5°C) [Callospermophilus lateralis]; ADP (50% inhibition at 2.7 mM at 37°C, 50% inhibition at 5.4 mM at 5°C) [Oryctolagus cuniculus]; AMP (50% inhibition at 2.3 mM at 37°C, 50% inhibition at 2.6 mM at 5°C) [Callospermophilus lateralis]; AMP (50% inhibition at 4.5 mM at 37°C, 50% inhibition at 6.0 mM at 5°C) [Oryctolagus cuniculus]; ATP (50% inhibition at 1.4 mM at 37°C, 50% inhibition at 1.1 mM at 5°C) [Callospermophilus lateralis]; ATP (50% inhibition at 2.1 mM at 37°C, 50% inhibition at 2.1 mM at 5°C) [Oryctolagus cuniculus]; citrate (50% inhibition at 2.4 mM at 37°C, 50% inhibition at 1.9 mM at 5°C) [Callospermophilus lateralis]; citrate (50% inhibition at 2.7 mM at 37°C, 50% inhibition at 3.4 mM at 5°C) [Oryctolagus cuniculus]; IMP (50% inhibition at 1.3 mM at 37°C, 50% inhibition at 1.3 mM at 5°C) [Callospermophilus lateralis]; IMP (50% inhibition at 4.2 mM at 37°C, 50% inhibition at 8.5 mM at 5°C) [Oryctolagus cuniculus]; KCl (50% inhibition at 38.2 mM at 37°C, 50% inhibition at 36.1 mM at 5°C) [Callospermophilus lateralis]; KCl (50% inhibition at 111 mM at 37°C, 50% inhibition at 63.3 mM at 5°C) [Oryctolagus cuniculus]; Magnesium citrate (50% inhibition at 1.9 mM at 37°C, 50% inhibition at 2.5 mM at 5°C) [Callospermophilus lateralis]; Magnesium citrate (50% inhibition at 9 mM at 37°C, 50% inhibition at 2.5 mM at 5°C) [Oryctolagus cuniculus]; NaCl (50% inhibition at 14.7 mM at 37°C, 50% inhibition at 31 mM at 5°C) [Callospermophilus lateralis]; NaCl (50% inhibition at 110 mM at 37°C, 50% inhibition at 52 mM at 5°C) [Oryctolagus cuniculus]; NH4Cl (50% inhibition at 51.5 mM at 37°C, 50% inhibition at 34.1 mM at 5°C) [Callospermophilus lateralis]; NH4Cl (50% inhibition at 166 mM at 37°C, 50% inhibition at 40.6 mM at 5°C) [Oryctolagus cuniculus]; phosphate (50% inhibition at 1.7 mM at 37°C, 50% inhibition at 0.63 mM at 5°C) [Callospermophilus lateralis]; phosphate (50% inhibition at 6.1 mM at 37°C, 50% inhibition at 1.7 mM at 5°C) [Oryctolagus cuniculus]
Ki: 0.00023 mM for phosphate (pH 7.3, 5°C) [Callospermophilus lateralis]; 0.00118 mM for phosphate (pH 7.3, 37°C) [Callospermophilus lateralis]
KM: 0.0009 mM for D-fructose 1,6-bisphosphate (pH 7.3, 37°C) [Callospermophilus lateralis]; 0.0013 mM for D-fructose 1,6-bisphosphate (pH 7.3, 37°C) [Oryctolagus cuniculus]; 0.00145 mM for D-fructose 1,6-bisphosphate (pH 7.3, 5°C) [Callospermophilus lateralis]; 0.00411 mM for D-fructose 1,6-bisphosphate (pH 7.3, 5°C) [Oryctolagus cuniculus]
Source tissue: muscle [Callospermophilus lateralis]
Subunits: tetramer (4 * 40000, SDS-PAGE) [Callospermophilus lateralis]
Molecular weight: 40000 Da (4 * 40000, SDS-PAGE) [Callospermophilus lateralis]; 159000 Da (gel filtration) [Callospermophilus lateralis]
pH optimum: 6.3-7.5 [Callospermophilus lateralis]; 7 [Oryctolagus cuniculus]
pH range: 7.5 (steep drop in activity above) [Callospermophilus lateralis]
pI: 5.5 (isoelectric focusing, pH gradient pH 3.5 - pH 10) [Callospermophilus lateralis]
Purification: homogeneity [Callospermophilus lateralis]
Names used: F1,6P2 aldolase [Callospermophilus lateralis]

Malay, A.D.; Procious, S.L.; Tolan, D.R. The temperature dependence of activity and structure for the most prevalent mutant aldolase B associated with hereditary fructose intolerance (2002), Arch. Biochem. Biophys., 408, 295-304.
Organisms: Homo sapiens
Protein: patients with fructose intolerance
Natural substrates and products: D-fructose 1,6-bisphosphate <=> glycerone phosphate + D-glyceraldehyde 3-phosphate
Substrates and products: D-Fructose 1-phosphate -> Glycerone phosphate + D-glyceraldehyde
KM: 0.0017 mM for D-fructose 1,6-bisphosphate (pH 7.4, 10°C, wild-type enzyme); 0.0024 mM for D-fructose 1,6-bisphosphate (pH 7.4, 30°C, wild-type enzyme); 0.0028 mM for D-fructose 1,6-bisphosphate (pH 7.4, 10°C, enzyme from patients with intolerance); 0.0085 mM for D-fructose 1,6-bisphosphate (pH 7.4, 30°C, enzyme from patients with intolerance); 0.24 mM for D-Fructose 1-phosphate (pH 7.4, 10°C, wild-type enzyme); 0.88 mM for D-Fructose 1-phosphate (pH 7.4, 30°C, wild-type enzyme); 4.2 mM for D-Fructose 1-phosphate (pH 7.4, 10°C, enzyme from patients with intolerance); 16.4 mM for D-Fructose 1-phosphate (pH 7.4, 30°C, enzyme from patients with intolerance)
kcat: 0.008 s-1 for D-Fructose 1-phosphate (pH 7.4, 30°C, enzyme from patients with intolerance); 0.011 s-1 for D-fructose 1,6-bisphosphate (pH 7.4, 30°C, enzyme from patients with intolerance); 0.019 s-1 for D-Fructose 1-phosphate (pH 7.4, 10°C, enzyme from patients with intolerance); 0.029 s-1 for D-fructose 1,6-bisphosphate (pH 7.4, 10°C, enzyme from patients with intolerance); 0.12 s-1 for D-Fructose 1-phosphate (pH 7.4, 10°C, wild-type enzyme); 0.19 s-1 for D-fructose 1,6-bisphosphate (pH 7.4, 10°C, wild-type enzyme); 2 s-1 for D-Fructose 1-phosphate (pH 7.4, 30°C, wild-type enzyme); 2.1 s-1 for D-fructose 1,6-bisphosphate (pH 7.4, 30°C, wild-type enzyme)
Subunits: dimer (gel filtration, enzyme from patients with fructose intolerance)
Molecular weight: 57000 Da (sucrose density gradient centrifugation, 30°C); 71000 Da (sucrose density gradient centrifugation, 4°C)
Temperature range: 15 °C (gradual loss of activity above, enzyme from patients with fructose intolerance); 40 °C (wild-type enzyme, activity is stable up to 40°C, declines sharply above 40°C)
Thermal stability: 10 °C (enzyme from patients with fructose intolerance shows increased temperature sensitivity, activity at 10°C is 6fold lower than that of the wild-type, and activity decreases substantially at higher temperatures)
Cloning: enzyme from patients with fructose intolerance
Purification: enzyme from patients with fructose intolerance
Application: medicine (mutations in aldolase B gene cause hereditary fructose intolerance, most common intolerance allele encodes a A149P substitution)

Choi, K.H.; Mazurkie, A.S.; Morris, A.J.; Utheza, D.; Tolan, D.R.; Allen, K.N. Structure of a fructose-1,6-bis(phosphate) aldolase liganded to its natural substrate in a cleavage-defective mutant at 2.3 Ang (1999), Biochemistry, 38, 12655-12664.
Organisms: Oryctolagus cuniculus
Protein: ALDOA (P00883) (rabbit)
Natural substrates and products: D-fructose 1,6-bisphosphate -> glycerone phosphate + D-glyceraldehyde 3-phosphate
Source tissue: muscle
Variants: K146A (is unable to cleave the C3-C4 bond of the hexose while retaining the ability to form the covalent intermediate, although at a greatly diminished rate)
Subunits: tetramer
Crystal structure: complexed with fructose 1,6-bisphosphate

Choi, K.H.; Shi, J.; Hopkins, C.E.; Tolan, D.R.; Allen, K.N. Snapshots of catalysis: the structure of fructose-1,6-(bis)phosphate aldolase covalently bound to the substrate dihydroxyacetone phosphate (2001), Biochemistry, 40, 13868-13875.
Organisms: Homo sapiens
Reaction and mechanism: D-fructose 1,6-bisphosphate = glycerone phosphate + D-glyceraldehyde 3-phosphate (mechanism)
Natural substrates and products: D-fructose 1,6-bisphosphate -> glycerone phosphate + D-glyceraldehyde 3-phosphate
KM: 0.012 mM for D-fructose 1,6-bisphosphate (wild-type and mutants, pH 7.4)
kcat: 14 s-1 for D-fructose 1,6-bisphosphate (wild-type and mutants, pH 7.4)
Variants: C239A (activity similar to wild-type enzyme, more stable in long-term storage at 25°C); C289A (activity similar to wild-type enzyme, more stable in long-term storage at 25°C); C338A (activity similar to wild-type enzyme, more stable in long-term storage at 25°C); C72A (activity similar to wild-type enzyme, more stable in long-term storage at 25°C)
Crystal structure: complex of aldolase and dihydroxyacetone phosphate Schiff-base, hanging drop vapor diffusion method
Purification: 95% pure

Zannetti, M.T.; Walter, C.; Knorst, M.; Fessner, W.D. Enzymes in organic synthesis. Part 14. Fructose 1,6-bisphosphate aldolase from Staphylococcus carnosus: overexpression, structure prediction, stereoselectivity, and application in the synthesis of bicyclic sugars (1999), Chem. Eur. J., 5, 1882-1890.
Organisms: Staphylococcus carnosus
Natural substrates and products: D-fructose 1,6-bisphosphate <=> glycerone phosphate + D-glyceraldehyde 3-phosphate
Substrates and products: D-fructose 1,6-bisphosphate <=> glycerone phosphate + D-glyceraldehyde 3-phosphate (high stereoselectivity for both newly created asymmetric centers)
Molecular weight: 70000 Da (SDS-PAGE)
Storage: 4°C, 5% loss of activity after 1 year
Cloning: expressed in Escherichia coli

Zgiby, S.M.; Thomson, G.J.; Qamar, S.; Berry, A. Exploring substrate binding and discrimination in fructose1, 6-bisphosphate and tagatose 1,6-bisphosphate aldolases (2000), Eur. J. Biochem., 267, 1858-1868.
Organisms: Escherichia coli
Reaction and mechanism: D-fructose 1,6-bisphosphate = glycerone phosphate + D-glyceraldehyde 3-phosphate (mechanism)
Natural substrates and products: D-fructose 1,6-bisphosphate <=> glycerone phosphate + D-glyceraldehyde 3-phosphate
KM: 0.17 mM for D-fructose 1,6-bisphosphate (wild-type enzyme, 30°C); 0.22 mM for D-fructose 1,6-bisphosphate (Q59A mutant, 30°C); 0.38 mM for D-fructose 1,6-bisphosphate (K325A mutant, 30°C); 0.43 mM for D-fructose 1,6-bisphosphate (S61T mutant, 30°C); 0.9 mM for D-fructose 1,6-bisphosphate (N35A mutant, 30°C); 2.7 mM for D-fructose 1,6-bisphosphate (S61A mutant, 30°C)
kcat: 0.16 s-1 for D-fructose 1,6-bisphosphate (N35A mutant, 30°C); 0.58 s-1 for D-fructose 1,6-bisphosphate (K325A mutant, 30°C); 0.85 s-1 for D-fructose 1,6-bisphosphate (S61A mutant, 30°C); 6.08 s-1 for D-fructose 1,6-bisphosphate (K325A mutant, 30°C); 6.3 s-1 for D-fructose 1,6-bisphosphate (S61T mutant, 30°C); 8.5 s-1 for D-fructose 1,6-bisphosphate (Q59A mutant, 30°C); 10.5 s-1 for D-fructose 1,6-bisphosphate (wild-type enzyme, 30°C)
Variants: K325A (decreased kcat); N35A (1.56% activity of the wild-type enzyme); Q59A (no significant effect on enzyme function); S61A (increased Km for fructose 1,6-bisphosphate); S61T (no effect on catalysis)

Esposito, G.; Vitagliano, L.; Santamaria, R.; Viola, A.; Zagari, A.; Salvatore, F. Structural and functional analysis of aldolase B mutants related to hereditary fructose intolerance (2002), FEBS Lett., 531, 152-156.
Organisms: Homo sapiens
Protein: ALDOB (P05062)
Natural substrates and products: D-fructose 1,6-bisphosphate <=> glycerone phosphate + D-glyceraldehyde 3-phosphate
Substrates and products: D-Fructose 1-phosphate -> Glycerone phosphate + D-glyceraldehyde
KM: 0.0017 mM for D-Fructose 1-phosphate (W147R mutant, 22°C); 0.00173 mM for D-Fructose 1-phosphate (L256P mutant, 22°C); 0.0022 mM for D-Fructose 1-phosphate (wild-type enzyme, 22°C); 0.0023 mM for D-fructose 1,6-bisphosphate (wild-type enzyme, 22°C); 0.0055 mM for D-fructose 1,6-bisphosphate (W147R mutant, 22°C); 0.0073 mM for D-fructose 1,6-bisphosphate (L256P mutant, 22°C); 0.0091 mM for D-fructose 1,6-bisphosphate (Q354E mutant, 22°C); 0.022 mM for D-Fructose 1-phosphate (N334K mutant, 22°C); 0.032 mM for D-fructose 1,6-bisphosphate (N334K mutant, 22°C); 0.05 mM for D-Fructose 1-phosphate (Q354E mutant, 22°C)
kcat: 0.059 s-1 for D-Fructose 1-phosphate (Q354E mutant, 22°C); 0.085 s-1 for D-Fructose 1-phosphate (N334K mutant, 22°C); 0.19 s-1 for D-fructose 1,6-bisphosphate (N334K mutant, 22°C); 0.25 s-1 for D-Fructose 1-phosphate (W147R mutant, 22°C); 0.38 s-1 for D-Fructose 1-phosphate (L256P mutant, 22°C); 0.43 s-1 for D-fructose 1,6-bisphosphate (W147R mutant, 22°C); 0.54 s-1 for D-fructose 1,6-bisphosphate (L256P mutant, 22°C); 0.57 s-1 for D-fructose 1,6-bisphosphate (Q354E mutant, 22°C); 0.61 s-1 for D-fructose 1,6-bisphosphate (wild-type enzyme, 22°C); 0.67 s-1 for D-Fructose 1-phosphate (wild-type enzyme, 22°C); 6.08 s-1 for D-fructose 1,6-bisphosphate (L256P mutant, 22°C); 6.08 s-1 for D-fructose 1,6-bisphosphate (Q354E mutant, 22°C); 6.08 s-1 for D-fructose 1,6-bisphosphate (wild-type enzyme, 22°C); 6.08 s-1 for D-Fructose 1-phosphate (wild-type enzyme, 22°C)
Specific activity: 0.13 µmol/min/mg (N334K mutant, D-fructose 1-phosphate as substrate); 0.28 µmol/min/mg (N334K mutant, D-fructose 1,6-bisphosphate as substrate); 0.38 µmol/min/mg (W147R mutant, D-fructose 1-phosphate as substrate); 0.58 µmol/min/mg (L256P mutant, D-fructose 1-phosphate as substrate); 0.64 µmol/min/mg (W147R mutant, D-fructose 1,6-bisphosphate as substrate); 0.81 µmol/min/mg (L256P mutant, D-fructose 1,6-bisphosphate as substrate); 0.86 µmol/min/mg (Q354E mutant, D-fructose 1,6-bisphosphate as substrate); 0.88 µmol/min/mg (Q354E mutant, D-fructose 1-phosphate as substrate); 0.94 µmol/min/mg (wild-type enzyme, D-fructose 1-phosphate as substrate); 0.97 µmol/min/mg (wild-type enzyme, D-fructose 1,6-bisphosphate as substrate)
Source tissue: liver
Variants: A149P (no catalytic activity); L256P (melting temperature is 40°C versus 47°C for the wild-type enzyme); N334K (increased Km value); Q354E (kinetis resemble that of the wild-type enzyme); W147R (melting temperature is 40°C versus 47°C for the wild-type enzyme)
Subunits: A149P mutant shows tetrameric and monomeric forms and other species with molecular masses intermediate between those corresponding to the tetramer and monomer; tetramer
Molecular weight: 170000 Da (tetrameric form, gel filtration)
Thermal stability: 40 °C (W147R melting temperature of W147R mutant and L256P mutant is 40°C versus 47°C for the wild-type enzyme); 47 °C (melting temperature of the wild-type enzyme)
Storage: -20°C, wild-type and Q354E mutant: stable in 50% glycerol for 1 month, W147R and L256P mutant enzyme: aggregate after 15 days suggesting structural instability
Purification: 95% homogeneity
Application: medicine (aldolase B deficiency causes hereditary fructose intolerance)
Names used: aldolase B

McCarthy, J.S.; Wieseman, M.; Tropea, J.; Kaslow, D.; Abraham, D.; Lustigman, S.; Tuan, R.; Guderian, R.H.; Nutman, T.B. Onchocerca volvulus glycolytic enzyme fructose-1,6-bisphosphate aldolase as a target for a protective immune response in humans (2002), Infect. Immun., 70, 851-858.
Organisms: Onchocerca volvulus
Protein: Fba (Q9U9R9)
Natural substrates and products: D-fructose 1,6-bisphosphate -> glycerone phosphate + D-glyceraldehyde 3-phosphate
Source tissue: body cavity (basal lamina surrounding the body cavity); esophagus (channels connecting the esophagus to the cuticle, basal lamina surrounding the esophagus); reproductive system
Molecular weight: 41000 Da (SDS-PAGE)
Cloning: fusion protein with glutathione S-transferase
Names used: Ov-fba-1

Choi, K.H.; Tolan, D.R. Presteady-state kinetic evidence for a ring-opening activity in fructose-1,6-(bis)phosphate aldolase (2004), J. Am. Chem. Soc., 126, 3402-3403.
Organisms: Homo sapiens
Natural substrates and products: D-fructose 1,6-bisphosphate => glycerone phosphate + D-glyceraldehyde 3-phosphate
Substrates and products: D-fructose 1,6-bisphosphate => glycerone phosphate + D-glyceraldehyde 3-phosphate (rate of reaction to form the Schiff-base intermediate is faster than ring-opening in solution)
Names used: Fru-1,6-P2 aldolase

Ta, T.V.; Takano, R.; Kamei, K.; Xu, X.Y.; Kariya, Y.; Yoshida, K.; Hara, S. Fructose 1,6-bisphosphate aldolase is a heparin-binding protein (1999), J. Biochem., 125, 554-559.
Organisms: Bos taurus
Natural substrates and products: enzyme binds to heparin and modified heparins
Specific activity: 8 µmol/min/mg (A4 isoenzyme); 11.7 µmol/min/mg (A2C2 isoenzyme); 11.8 µmol/min/mg (A1C3 isoenzyme); 12.3 µmol/min/mg (A3C1 isoenzyme); 13 µmol/min/mg (A4 isoenzyme)
Localisation: cytosol
Source tissue: cerebral cortex
Purification: 5 isoenzymes: A4, A3C1, A2C2, A1C3 and C4
Names used: FPA

Rellos, P.; Sygusch, J.; Cox, T.M. Expression, purification, and characterization of natural mutants of human aldolase B. Role of quaternary structure in catalysis (2000), J. Biol. Chem., 275, 1145-1151.
Organisms: Homo sapiens
Protein: patients with fructose intolerance
Natural substrates and products: D-fructose 1,6-bisphosphate <=> glycerone phosphate + D-glyceraldehyde 3-phosphate
Substrates and products: D-Fructose 1-phosphate -> Glycerone phosphate + D-glyceraldehyde
KM: 0.0024 mM for D-Fructose 1-phosphate (wild-type, 22°C, pH 7.6); 0.0033 mM for D-Fructose 1-phosphate (L256P, 22°C, pH 7.6); 0.004 mM for D-fructose 1,6-bisphosphate (wild-type, 22°C, pH 7.6); 0.0059 mM for D-fructose 1,6-bisphosphate (L256P, 22°C, pH 7.6); 0.0098 mM for D-Fructose 1-phosphate (A149P, 22°C, pH 7.6); 0.022 mM for D-fructose 1,6-bisphosphate (A337V, 22°C, pH 7.6); 0.024 mM for D-Fructose 1-phosphate (A337V, 22°C, pH 7.6); 0.0266 mM for D-Fructose 1-phosphate (W147R, 22°C, pH 7.6); 0.027 mM for D-fructose 1,6-bisphosphate (A149P, 22°C, pH 7.6); 0.047 mM for D-fructose 1,6-bisphosphate (W147R, 22°C, pH 7.6); 0.33 mM for D-fructose 1,6-bisphosphate (R303W, 22°C, pH 7.6)
Variants: A149P (tetramers dissociate into subunits with greatly impaired enzymatic activity); A174D (tetramers dissociate into subunits with greatly impaired enzymatic activity, extremely labile mutant, aggregates rapidly); A337V (retained tetrameric structure, altered kinetic properties); L256P (tetramers dissociate into subunits with greatly impaired enzymatic activity); N334K (tetramers dissociate into subunits with greatly impaired enzymatic activity); R303W (retained tetrameric structure, altered kinetic properties); W147R (retained tetrameric structure, altered kinetic properties)
Subunits: dimer (A149P and N334K mutants exist as mixture of protein conformers that encompass all molecular sizes between tetramer and monomer); monomer (A149P and N334K mutants exist as mixture of protein conformers that encompass all molecular sizes between tetramer and monomer); tetramer (L256P mutant exists as tetramer partly dissociated into its subunits, A149P and N334K exist as mixture of protein conformers that encompass all molecular sizes between tetramer and monomer); trimer (A149P and N334K mutants exist as mixture of protein conformers that encompass all molecular sizes between tetramer and monomer)
Molecular weight: L256P mutant exists as tetramer partly dissociated into its subunits, A149P and N334K exist as mixture of protein conformers that encompass all molecular sizes between tetramer and monomer; 40000-60000 Da (gel filtration, monomeric form, A149P, N334K, L256P, A337V mutant); 158000 Da (gel filtration, W147R, R303W, A337V mutant)
Storage: wild-type enzyme: 50% loss of activity after 3 months, mutants: accelerated loss of activity
Cloning: expressed in Escherichia coli
Purification: homogeneity

Siebers, B.; Brinkmann, H.; Dorr, C.; Tjaden, B.; Lilie, H.; van der Oost, J.; Verhees, C.H. Archaeal fructose-1,6-bisphosphate aldolases constitute a new family of archaeal type class I aldolase (2001), J. Biol. Chem., 276, 28710-28718.
Organisms: Pyrococcus furiosus, Thermoproteus tenax
Protein: fba (P58314) [Pyrococcus furiosus]; fba (P58315) [Thermoproteus tenax]
Substrates and products: D-fructose 1,6-bisphosphate <=> glycerone phosphate + D-glyceraldehyde 3-phosphate (preferred substrate, reaction intermediate is Schiff base) [Thermoproteus tenax, Pyrococcus furiosus]; D-Fructose 1-phosphate -> Glycerone phosphate + D-glyceraldehyde [Thermoproteus tenax, Pyrococcus furiosus]
KM: 0.0036 mM for fructose 1,6-bisphosphate (50°C, pH 7) [Thermoproteus tenax]; 0.009 mM for fructose 1,6-bisphosphate (50°C, pH 7) [Pyrococcus furiosus]; 0.71 mM for fructose 1-phosphate (50°C, pH 7) [Thermoproteus tenax]; 4.48 mM for fructose 1-phosphate (50°C, pH 7) [Pyrococcus furiosus]
Subunits: octamer (8 * 28700, SDS-PAGE) [Thermoproteus tenax]; octamer (8 * 31100, SDS-PAGE) [Pyrococcus furiosus]
Molecular weight: 28700 Da (8 * 28700, SDS-PAGE) [Thermoproteus tenax]; 31100 Da (8 * 31100, SDS-PAGE) [Pyrococcus furiosus]; 241000 Da (gel filtration) [Thermoproteus tenax]; 272000 Da (gel filtration) [Pyrococcus furiosus]
Temperature optimum: 50 °C (assay at) [Thermoproteus tenax, Pyrococcus furiosus]
Cloning: expressed in Escherichia coli [Thermoproteus tenax, Pyrococcus furiosus]
Purification: recombinant protein [Thermoproteus tenax, Pyrococcus furiosus]

Maurady, A.; Zdanov, A.; De Moissac, D.; Beaudry, D.; Sygusch, J. A conserved glutamate residue exhibits multifunctional catalytic roles in D-fructose-1,6-bisphosphate aldolases (2002), J. Biol. Chem., 277, 9474-9483.
Organisms: Oryctolagus cuniculus
Protein: ALDOA (P00883) (rabbit)
Natural substrates and products: D-fructose 1,6-bisphosphate <=> glycerone phosphate + D-glyceraldehyde 3-phosphate
KM: 5.1 mM for D-fructose 1,6-bisphosphate (native recombinant enzyme, pH 7.6, 22°C); 5.7 mM for D-fructose 1,6-bisphosphate (E189A mutant, pH 7.6, 22°C); 6.2 mM for D-fructose 1,6-bisphosphate (E187A mutant, pH 7.6, 22°C); 10.9 mM for D-fructose 1,6-bisphosphate (E189Q mutant, pH 7.6, 22°C); 13.4 mM for D-fructose 1,6-bisphosphate (E187Q mutant, pH 7.6, 22°C)
kcat: 0.03 s-1 for D-fructose 1,6-bisphosphate (E187Q mutant, pH 7.6, 22°C); 0.12 s-1 for D-fructose 1,6-bisphosphate (E187A mutant, pH 7.6, 22°C); 1.69 s-1 for D-fructose 1,6-bisphosphate (E189Q mutant, pH 7.6, 22°C); 2.94 s-1 for D-fructose 1,6-bisphosphate (E189Q mutant, pH 7.6, 22°C); 3.4 s-1 for D-fructose 1,6-bisphosphate (E189A mutant, pH 7.6, 22°C); 36.9 s-1 for D-fructose 1,6-bisphosphate (E189A mutant, pH 7.6, 22°C); 42.2 s-1 for D-fructose 1,6-bisphosphate (native recombinant enzyme, pH 7.6, 22°C)
Source tissue: muscle
Variants: E187A (mutation compromises enzyme activity); E187Q (mutation compromises enzyme activity); E189A (almost no loss in catalytic activity); E189Q (only small loss in catalytic activity); K229M (residual background activity)
pH optimum: 6 (E187A and E189Q mutant); 8 (broad optimum, wild-type and E189A mutant)
Crystal structure: vapor diffusion method and/or batch crystallization

Pezza, J.A.; Choi, K.H.; Berardini, T.Z.; Beernink, P.T.; Allen, K.N.; Tolan, D.R. Spatial clustering of isozyme-specific residues reveals unlikely determinants of isozyme specificity in fructose-1,6-bisphosphate aldolase (2003), J. Biol. Chem., 278, 17307-17313.
Organisms: Oryctolagus cuniculus
Protein: ALDOA (P00883) (rabbit)
Natural substrates and products: D-fructose 1,6-bisphosphate -> glycerone phosphate + D-glyceraldehyde 3-phosphate
Substrates and products: D-Fructose 1-phosphate -> Glycerone phosphate + D-glyceraldehyde
KM: 0.00084 mM for D-fructose 1,6-bisphosphate (30°C, aldolase B); 0.0011 mM for D-fructose 1,6-bisphosphate (30°C, AB_All mutant); 0.0095 mM for D-fructose 1,6-bisphosphate (30°C, aldolase A); 0.0102 mM for D-fructose 1,6-bisphosphate (30°C, H156E mutant); 0.723 mM for D-Fructose 1-phosphate (30°C, aldolase B); 2.6 mM for D-Fructose 1-phosphate (30°C, AB_All mutant); 39.8 mM for D-Fructose 1-phosphate (30°C, aldolase A)
kcat: 0.63 s-1 for D-Fructose 1-phosphate (30°C, aldolase A); 1.07 s-1 for D-fructose 1,6-bisphosphate (30°C, AB_All mutant); 1.47 s-1 for D-Fructose 1-phosphate (30°C, AB_All mutant); 1.53 s-1 for D-fructose 1,6-bisphosphate (30°C, aldolase B); 2.94 s-1 for D-fructose 1,6-bisphosphate (30°C, aldolase B); 6.08 s-1 for D-fructose 1,6-bisphosphate (30°C, AB_All mutant); 6.08 s-1 for D-Fructose 1-phosphate (30°C, AB_All mutant); 6.08 s-1 for D-Fructose 1-phosphate (30°C, aldolase A); 6.08 s-1 for D-Fructose 1-phosphate (30°C, aldolase B); 10.2 s-1 for D-fructose 1,6-bisphosphate (30°C, aldolase A); 16.5 s-1 for D-fructose 1,6-bisphosphate (30°C, H156E mutant)
Variants: H156E (similar kinetics and stability as wild-type enzyme); AB_All mutant, isozyme-specific residues from aldolase B swapped into aldolase A and vice versa, decreased Km and kcat compared to aldolase A, similar Km and kcat to aldolase B
Names used: ClassII FBP-aldolase

Plater, A.R.; Zgiby, S.M.; Thomson, G.J.; Qamar, S.; Wharton, C.W.; Berry, A. Conserved residues in the mechanism of the E. coli Class II FBP-aldolase (1999), J. Mol. Biol., 285, 843-855.
Organisms: Escherichia coli
Protein: fbaA (P0AB71)
Reaction and mechanism: D-fructose 1,6-bisphosphate = glycerone phosphate + D-glyceraldehyde 3-phosphate (mechanism of class II aldolase)
Natural substrates and products: D-fructose 1,6-bisphosphate -> glycerone phosphate + D-glyceraldehyde 3-phosphate
Inhibitors (-): dihydroxyacetone phosphate; glyceraldehyde 3-phosphate (non-competitive inhibitor)
Ki: 0.13 mM for dihydroxyacetone phosphate (30°C, wild-type enzyme); 1.7 mM for dihydroxyacetone phosphate (30°C, N268A mutant)
KM: 0.18 mM for D-fructose 1,6-bisphosphate (30°C, D109A mutant); 0.19 mM for D-fructose 1,6-bisphosphate (30°C, wild-type enzyme); 0.37 mM for D-fructose 1,6-bisphosphate (30°C, N286D mutant); 0.77 mM for D-fructose 1,6-bisphosphate (30°C, D290A mutant); 0.92 mM for D-fructose 1,6-bisphosphate (30°C, D329A mutant); 0.94 mM for D-fructose 1,6-bisphosphate (30°C, D144A mutant); 1 mM for D-fructose 1,6-bisphosphate (30°C, D288A mutant); 1.07 mM for D-fructose 1,6-bisphosphate (30°C, N286A mutant)
kcat: 0.001 s-1 for D-fructose 1,6-bisphosphate (30°C, N286D mutant); 0.0028 s-1 for D-fructose 1,6-bisphosphate (30°C, D109A mutant); 0.19 s-1 for D-fructose 1,6-bisphosphate (30°C, N286A mutant); 2 s-1 for D-fructose 1,6-bisphosphate (30°C, D144A mutant); 2.2 s-1 for D-fructose 1,6-bisphosphate (30°C, D288A mutant); 7 s-1 for D-fructose 1,6-bisphosphate (30°C, D290A mutant); 8.2 s-1 for D-fructose 1,6-bisphosphate (30°C, wild-type enzyme); 12.3 s-1 for D-fructose 1,6-bisphosphate (30°C, D329A mutant)
Variants: D109A (very low catalytic activity); D144A (increased Km); D288A (increased Km); D290A (increased Km); D329A (increased Km); N286A (increased Km, decreased kcat); N286D (increased Km, severely decreased kcat)

Zgiby, S.; Plater, A.R.; Bates, M.A.; Thomson, G.J.; Berry, A. A functional role for a flexible loop containing Glu182 in the class II fructose-1,6-bisphosphate aldolase from Escherichia coli (2002), J. Mol. Biol., 315, 131-140.
Organisms: Escherichia coli
Reaction and mechanism: D-fructose 1,6-bisphosphate = glycerone phosphate + D-glyceraldehyde 3-phosphate (mechanism)
Substrates and products: D-fructose 1,6-bisphosphate <=> glycerone phosphate + D-glyceraldehyde 3-phosphate
KM: 0.02 mM for D-fructose 1,6-bisphosphate (E182A mutant, 30°C); 0.13 mM for D-fructose 1,6-bisphosphate (E174A mutant, 30°C); 0.17 mM for D-fructose 1,6-bisphosphate (wild-type enzyme, 30°C); 0.3 mM for D-fructose 1,6-bisphosphate (E181A mutant, 30°C)
kcat: 0.013 s-1 for D-fructose 1,6-bisphosphate (E174A mutant, 30°C); 0.033 s-1 for D-fructose 1,6-bisphosphate (E182A mutant, 30°C); 5.8 s-1 for D-fructose 1,6-bisphosphate (E181A mutant, 30°C); 10.5 s-1 for D-fructose 1,6-bisphosphate (wild-type enzyme, 30°C)
Variants: E174A (severely crippled catalysis); E181A (mutant enzyme has wild-type properties); E182A (decrease in kcat)
Purification: class II enzyme

de Walque, S.; Opperdoes, F.R.; Michels, P.A.M. Cloning and characterization of Leishmania mexicana fructose-1,6-bisphosphate aldolase (1999), Mol. Biochem. Parasitol., 103, 279-283.
Organisms: Leishmania mexicana
Protein: ald (Q9U5N6)
Natural substrates and products: D-fructose 1,6-bisphosphate -> glycerone phosphate + D-glyceraldehyde 3-phosphate
Inhibitors (-): Agaricic acid (50% inhibition at 0.03 mM); suramin (50% inhibition at 0.025 mM)
KM: 0.049 mM for D-fructose 1,6-bisphosphate (pH 7.6)
kcat: 8.2 s-1 for D-fructose 1,6-bisphosphate (pH 7.6)
Specific activity: 37 µmol/min/mg
Localisation: glycosome

Nakahara, K.; Yamamoto, H.; Miyake, C.; Yokota, A. Purification and characterization of class-I and class-II fructose-1,6-bisphosphate aldolases from the cyanobacterium Synechocystis sp. PCC 6803 (2003), Plant Cell Physiol., 44, 326-333.
Organisms: Synechocystis sp.
Protein: PCC 6803
Natural substrates and products: D-fructose 1,6-bisphosphate <=> glycerone phosphate + D-glyceraldehyde 3-phosphate
Substrates and products: sedoheptulose 1,7-bisphosphate -> ?
Metals and ions: Co2+ (best divalent cation, optimal concentration: 0.2 mM)
Inhibitors (-): D-ribulose 1,5-bisphosphate
Ki: 0.12 mM for D-ribulose 1,5-bisphosphate (pH 7.5, class II aldolase, purified enzyme); 0.37 mM for D-ribulose 1,5-bisphosphate (pH 8, class I aldolase, recombinant enzyme); 0.59 mM for D-ribulose 1,5-bisphosphate (pH 7.5, class II aldolase, recombinant enzyme)
KM: 0.007 mM for D-fructose 1,6-bisphosphate (pH 8, class I aldolase, recombinant enzyme); 0.008 mM for D-fructose 1,6-bisphosphate (pH 7.5, class II aldolase, purified enzyme); 0.008 mM for D-fructose 1,6-bisphosphate (pH 7.5, class II aldolase, recombinant enzyme); 0.008 mM for sedoheptulose 1,7-bisphosphate (pH 7.5, class II aldolase, recombinant enzyme); 0.009 mM for D-fructose 1,6-bisphosphate (pH 8, class I aldolase, purified enzyme); 0.047 mM for sedoheptulose 1,7-bisphosphate (pH 8, class I aldolase, recombinant enzyme)
Specific activity: 7.77 µmol/min/mg (class II aldolase); 8.62 µmol/min/mg (class I aldolase)
pH optimum: 6-8.5 (class I aldolase); 7-7.5 (class II aldolase)
Purification: class I and class II aldolase

Michelis, R.; Gepstein, S. Identification and characterization of a heat-induced isoform of aldolase in oat chloroplast (2000), Plant Mol. Biol., 44, 487-498.
Organisms: Avena sativa
Protein: cv. Victory 1, oat
Natural substrates and products: D-fructose 1,6-bisphosphate -> glycerone phosphate + D-glyceraldehyde 3-phosphate
Localisation: chloroplast (heat inducible enzyme, adhered to the chloroplast membrane); cytoplasm (non-heat inducible enzyme); HIP 44 is not present in root or coleoptile plastids; thylakoid
Source tissue: leaf
Molecular weight: 44000 Da (SDS-PAGE)
pI: 7 (neutral or slightly acidic pI, isoelectric focussing, pH gradient 4.5-9)
Cloning: expressed in Escherichia coli
Names used: heat-induced protein 44; HIP44

Sauve, V.; Sygusch, J. Molecular cloning, expression, purification, and characterization of fructose-1,6-bisphosphate aldolase from Thermus aquaticus (2001), Protein Expr. Purif., 21, 293-302.
Organisms: Thermus aquaticus
Protein: fba (Q9RHA2)
Natural substrates and products: D-fructose 1,6-bisphosphate <=> glycerone phosphate + D-glyceraldehyde 3-phosphate
Substrates and products: D-fructose 1,6-bisphosphate -> glycerone phosphate + D-glyceraldehyde 3-phosphate
Metals and ions: Co2+ (optimal metal ion); Zn2+ (can replace Co2+ at a limited rate)
KM: 0.305 mM for D-fructose 1,6-bisphosphate (70°C, pH 6.5)
Specific activity: 46 µmol/min/mg
Subunits: tetramer (4 * 33000, SDS-PAGE)
Molecular weight: 33000 Da (4 * 33000, SDS-PAGE); 33090 Da (monomeric form, calculated from amino acid sequence); 138000 Da (nondenaturating PAGE); 158000 Da (gel filtration)
Temperature optimum: 80 °C
Temperature range: 60 °C (little activity below)
Thermal stability: 80 °C (stable for 45 min)
Purification: near homogeneity